Signed pathway graph from BioCarta. Organism: Homo sapiens.

BAAT activates or gives rise to (+) NAPE
FAAH activates or gives rise to (+) Arachidonate
PLD1 activates or gives rise to (+) phosphatidate
PLD2 activates or gives rise to (+) phosphatidate
PLD3 activates or gives rise to (+) phosphatidate
ethanolamine activates or gives rise to (+) cephalin
phospholipid activates or gives rise to (+) Arachidonate
anandamide activates or gives rise to (+) Arachidonate
anandamide/CB-1R is a complex of CNR1, anandamide
anandamide/CB-1R promotes (+) vasodilation (process)
anandamide/CB-1R suppresses (-) cAMP biosynthetic process (process)
Arachidonate activates or gives rise to (+) cephalin
cephalin activates or gives rise to (+) NAPE
NAPE activates or gives rise to (+) anandamide; phosphatidate
anandamide/CB-2R is a complex of CNR2, anandamide
anandamide/CB-2R suppresses (-) cAMP biosynthetic process (process)

Genes (7): BAAT, CNR1, CNR2, FAAH, PLD1, PLD2, PLD3

Pathway: metabolism of anandamide an endogenous cannabinoid